Proposed transcriptional regulatory system for VA and SA catabolism in Sphingobium sp
Regulation of vanillate and syringate catabolism by a MarR-type transcriptional regulator DesR in Sphingobium sp. SYK-6. Takuma Araki, et al. Sci Rep. 2019;9:18036. PMC6888825, F7

Proposed transcriptional regulatory system for VA and SA catabolism in Sphingobium sp. SYK-6. The regulation of desB, ligM, and desR by DesR and the regulation of the PCA 4,5-cleavage pathway genes by LigR are described in the Discussion section in detail. DesR regulon: ligM-metF-ligH operon, desB, and desR. LigR regulon: ligJABC operon, ligKUI operon, and ligR.

Possible Homo sapiens genes, matched automatically to the figure's text: MGA, LIG1, PDC
